tRNAs-with-queuosine (cpd28602) in ModelSEED biochemistry

formula C17H22N5O13P2R2, charge -1; SMILES *OP(=O)([O-])OC[C@H]1O[C@@H](n2cc(C[NH2+]C3C=C[C@H](O)[C@@H]3O)c3c(=O)[nH]c(N)nc32)[C@H](O)[C@@H]1OP(=O)([O-])O*

MetaCyc tRNAs-with-queuosine

Formed in:
- Base Q + Guanine34-in-tRNA-with-GUN-anticodon <=> Guanine + tRNAs-with-queuosine (rxn20660, EC 2.4.2.29)
- tRNAs-containing-epoxy-quenosine <=> tRNAs-with-queuosine (rxn22390)